posaconazole
Homo sapiens, Comparative Toxicogenomics Database, MeSH C101425

Posaconazole results in decreased activity of protein:
- ABCB11 (PMID 23956101)
- CYP3A4 (PMID 19346885)
- HSD11B2 (PMID 28131847)

Interactions in context:
- posaconazole binds to and results in decreased activity of CYP11B1 protein (PMID 31982514)
- posaconazole binds to and results in decreased activity of CYP11B2 protein (PMID 31982514)

Effects on cell and tissue processes:
- [posaconazole affects potassium ion homeostasis] which affects the abundance of Potassium, in Serum (PMID 31403165)
- posaconazole affects regulation of blood pressure, in Cardiovascular System (PMID 31403165)
